# sphingosylphosphocholine

SwissLipids class SLM:000390096.
Parent class: Sphingoid bases and derivatives
Formula: C8H21N2O5PR
SMILES: C[N+](C)(C)CCOP([O-])(=O)OC[C@H]([NH3+])[C@H](O)[*]
ChEBI: CHEBI:85171
Lipid structures in the class: 1
PMIDs: 14741383

H2O + sphingosylphosphocholine => choline phosphate + H+ + Sphingoid bases (RHEA:45297), catalysed by SMPD2 (Homo sapiens), SMPD3 (Homo sapiens)
Proteins acting on it or on its members in Homo sapiens (Human): SMPD2 (Sphingomyelin phosphodiesterase 2), SMPD3 (Sphingomyelin phosphodiesterase 3)